Enzyme: PRKCA (part 1 of 2)
Organism: Homo sapiens
Modification: phosphorylation
Protein name: Protein kinase C alpha type

Substrates and sites (the sources may list a subunit or partner of the modifying enzyme):
1. ABCB1: Ser661 [HPRD, KEA, PhosphoSite, phosphoELM; PMID 17570479]; Ser667 [HPRD, KEA, PhosphoSite, phosphoELM; PMID 17570479]; Ser671 [HPRD, KEA, PhosphoSite, phosphoELM; PMID 17570479]
2. ACO1: Ser138 [BEL-Large-Corpus, HPRD, KEA, PhosphoSite, phosphoELM; PMID 16424901, 17570479, 8262977, 15212693]; Ser711 [BEL-Large-Corpus, HPRD, KEA, PhosphoNetworks, PhosphoSite, SIGNOR, phosphoELM; PMID 15263083, 17570479, 8262977, 15212693, 15636585]
3. ADAM17: Thr735 [PhosphoSite, phosphoELM]
4. ADAP1: Ser87 [HPRD, KEA, PhosphoSite, SIGNOR; PMID 12893243]; Thr276 [HPRD, KEA, PhosphoSite, SIGNOR; PMID 12893243]
5. ADD1: Ser5 [BEL-Large-Corpus, KEA, phosphoELM; PMID 15611095, 16116087, 8810272, 9679146, 15212693]; Ser716 [KEA, PhosphoSite, phosphoELM; PMID 17081983, 8810272, 9679146]; Ser726 [KEA, PhosphoSite, SIGNOR, phosphoELM; PMID 16116087, 17081983, 8810272, 9679146]; Ser747 [HPRD, KEA, PhosphoSite, phosphoELM; PMID 17081983, 8810272, 9679146]; Ser757 [HPRD, KEA, PhosphoNetworks, PhosphoSite, phosphoELM; PMID 16116087, 17081983, 8810272, 9679146]
6. ADD2: Ser703 [HPRD, KEA, PhosphoSite, phosphoELM; PMID 8810272]; Ser713 [HPRD, KEA, PhosphoNetworks, PhosphoSite, SIGNOR, phosphoELM; PMID 16116087, 8810272, 9679146]; Ser726 [HPRD, PhosphoSite, phosphoELM]
7. ADD3: Ser661 [HPRD, KEA; PMID 11895774, 18452278, 18669648, 19651622, 20068231, 20166139]; Ser693 [HPRD, KEA, PhosphoSite, SIGNOR, phosphoELM; PMID 11895774, 18452278, 18669648, 19651622, 20068231, 20166139, 9607561]
8. ADRA1B: Ser396 [HPRD, KEA, SIGNOR; PMID 9353340]; Ser402 [HPRD, KEA, SIGNOR; PMID 9353340]; Ser406 [HPRD, KEA, SIGNOR; PMID 9353340]; Ser410 [HPRD, KEA, PhosphoSite, SIGNOR; PMID 9353340]; Ser412 [HPRD, KEA, PhosphoSite, SIGNOR; PMID 9353340]
9. ADRA1D: Ser300 [PhosphoSite]; Ser323 [PhosphoSite]; Ser332 [PhosphoSite]; Ser334 [PhosphoSite]; Ser516 [PhosphoSite]; Ser518 [PhosphoSite]
10. ADRA2A: Ser247 [HPRD, PhosphoSite, phosphoELM]
11. AFAP1: Ser277 [HPRD, PhosphoSite, phosphoELM]
12. AHR: Ser12 [KEA, PhosphoNetworks, PhosphoSite, phosphoELM; PMID 15063792]; Ser36 [KEA, PhosphoNetworks, PhosphoSite, phosphoELM; PMID 15063792]
13. AKT1: Thr308 [HPRD, PhosphoSite, phosphoELM]; Ser473 [HPRD, PhosphoSite, REACH, RLIMS-P, Sparser, phosphoELM; PMID 15157674, 24632809]
14. ANXA1: Thr24 [phosphoELM]; Ser27 [BEL-Large-Corpus, HPRD, KEA, PhosphoSite, SIGNOR, phosphoELM; PMID 2457390, 88309771, 15212693, 24103589]; Ser28 [PhosphoSite, phosphoELM]
15. ANXA2: Ser12 [PhosphoSite]; Ser26 [BEL-Large-Corpus, HPRD, KEA, PhosphoSite, SIGNOR, phosphoELM; PMID 18578522, 18669648, 20068231, 20166139, 2946940, 2174397, 91065537, 15212693]; Ser30 [HPRD, PhosphoSite, phosphoELM]; Ser44 [HPRD, KEA, PhosphoSite, phosphoELM; PMID 18578522, 18669648, 20068231, 20166139, 2946940, 91065537]
16. APLP2: Thr723 [HPRD, KEA, PhosphoSite, SIGNOR, phosphoELM; PMID 9109675]
17. APPL1: Ser430 [PhosphoSite]
18. AQP1: Thr157 [PhosphoSite, SIGNOR, phosphoELM; PMID 17522053]; Thr239 [PhosphoSite, SIGNOR, phosphoELM; PMID 17522053]
19. AQP2: Ser256 [PhosphoSite]
20. AQP4: Ser180 [PhosphoSite]
21. AR: Ser579 [PhosphoSite]
22. ARHGAP35: Ser1221 [PhosphoSite]; Thr1226 [PhosphoSite]; Ser1236 [PhosphoSite]
23. ARHGDIA: Ser34 [HPRD, PhosphoSite, REACH, SIGNOR; PMID 25924946]; Ser96 [PhosphoSite, REACH, RLIMS-P, Sparser; PMID 19581409, 20347589, 23776598, 34282767]
24. ARHGDIB: Ser31 [PhosphoSite, REACH, RLIMS-P, SIGNOR, Sparser; PMID 22469974, 31075185]
25. ARHGEF1: Ser240 [PhosphoSite, SIGNOR; PMID 32881857]
26. ARRB1: Ser163 [PhosphoSite, SIGNOR; PMID 24502978]
27. ARX: Ser174 [PhosphoSite, REACH, SIGNOR, Sparser; PMID 30419043, 32608477]
28. ASGR2: Ser12 [HPRD, PhosphoSite, phosphoELM]
29. ASIC3: Ser39 [KEA; PMID 9886053]; Ser478 [KEA; PMID 9886053]; Ser491 [KEA; PMID 9886053]; Ser493 [KEA; PMID 9886053]; Ser521 [KEA; PMID 9886053]; Ser537 [KEA; PMID 9886053]
30. ATF2: Ser121 [NCI-PID, PhosphoSite, RLIMS-P; PMID 19176525, 9436983]; Ser340 [KEA, PhosphoSite, phosphoELM; PMID 1661585, 92095966]; Ser367 [KEA, PhosphoSite, phosphoELM; PMID 1661585, 92095966]
31. ATP1A1: Ser16 [SIGNOR; PMID 14976217]
32. ATP2B1: Thr1116 [HPRD, KEA; PMID 1827443]
33. ATP2B2: Thr1094 [KEA; PMID 1827443]; Thr1139 [HPRD, KEA, PhosphoSite; PMID 1827443]
34. ATP5F1C: Ser146 [PhosphoSite]
35. BATF: Ser43 [KEA; PMID 12809553]
36. BCL11B: Ser2 [PhosphoSite]
37. BCL2: Ser24 [HPRD, KEA; PMID 9738012]; Ser70 [HPRD, PhosphoSite, REACH, RLIMS-P, SIGNOR, Sparser, phosphoELM; PMID 12039060, 12213578, 17610064, 19117992, 24212628, 24967145, 28939105, 30118375, 9738012]
38. BDKRB2: Ser373 [HPRD, KEA, PhosphoSite, phosphoELM; PMID 11517230]
39. BEST1: Ser298 [PhosphoSite]; Ser358 [PhosphoSite]
40. BNC1: Ser541 [HPRD, KEA, PhosphoSite, phosphoELM; PMID 9223293]
41. BTK: Ser179 [KEA; PMID 11598012]
42. C5AR1: Ser314 [KEA, PhosphoNetworks, PhosphoSite, phosphoELM; PMID 7642584]; Ser317 [BEL-Large-Corpus, KEA, PhosphoSite, phosphoELM; PMID 12464600, 17570479, 7642584, 15212693]; Ser327 [PhosphoSite]; Ser332 [KEA, PhosphoSite, phosphoELM; PMID 7642584]; Ser334 [KEA, PhosphoSite, phosphoELM; PMID 12464600, 17570479, 7642584]; Ser338 [BEL-Large-Corpus, KEA, PhosphoSite, phosphoELM; PMID 12464600, 7642584, 15212693]
43. CALD1: Ser643 [SIGNOR; PMID 8182108]; Ser656 [SIGNOR; PMID 8182108]; Ser677 [SIGNOR; PMID 8182108]
44. CALY: Ser154 [KEA; PMID 10698743]; Ser196 [KEA; PMID 10698743]
45. CAMK2A: Thr286 [KEA; PMID 10087064]
46. CANX: Ser583 [HPRD, PhosphoSite, phosphoELM]
47. CASR: Ser875 [PhosphoSite]; Thr888 [HPRD, KEA, PhosphoNetworks, PhosphoSite, SIGNOR, Sparser, phosphoELM; PMID 12356761, 12409307, 17570479, 9694886, 15212956, 21135065]; Thr898 [HPRD, PhosphoSite, phosphoELM]
48. CBL: Ser619 [HPRD, KEA, PhosphoSite, SIGNOR; PMID 11024037]; Ser623 [HPRD, KEA, PhosphoSite, SIGNOR; PMID 11024037]; Ser639 [HPRD, KEA, PhosphoSite, SIGNOR; PMID 11024037]; Ser642 [HPRD, KEA, PhosphoSite, SIGNOR; PMID 11024037]
49. CD163: Thr1072 [HPRD, KEA; PMID 11298324]; Ser1084 [HPRD, KEA, PhosphoSite, SIGNOR; PMID 11298324, 20166139]
50. CD226: Ser329 [KEA, PhosphoNetworks, PhosphoSite, phosphoELM; PMID 9712030]
51. CD300LF: Thr221 [PhosphoSite]
52. CD36: Thr92 [PhosphoSite, RLIMS-P; PMID 22247259]
53. CD3G: Ser145 [PhosphoSite]; Ser148 [PhosphoSite, phosphoELM]
54. CD4: Ser433 [PhosphoSite, phosphoELM]; Ser440 [PhosphoSite]
55. CD44: Ser291 [KEA, phosphoELM; PMID 12032545]; Ser423 [KEA; PMID 12032545]; Ser629 [KEA; PMID 12032545]; Ser672 [HPRD, KEA, PhosphoNetworks, PhosphoSite, phosphoELM; PMID 12032545]
56. CD5: Thr434 [HPRD, KEA, PhosphoSite, SIGNOR, phosphoELM; PMID 11123317]; Thr436 [HPRD, KEA, PhosphoNetworks, PhosphoSite, SIGNOR, phosphoELM; PMID 11123317]
57. CDC42EP4: Ser18 [PhosphoSite, RLIMS-P, SIGNOR; PMID 25086031]; Ser80 [PhosphoSite, SIGNOR; PMID 25086031]
58. CDKN1A: Thr145 [HPRD, PhosphoNetworks, PhosphoSite, phosphoELM; PMID 15001356]; Ser146 [HPRD, KEA, PhosphoSite, phosphoELM; PMID 10753973, 11756412, 17855660]; Ser153 [PhosphoNetworks, PhosphoSite, SIGNOR, phosphoELM; PMID 16055744]
59. CDKN2A: Thr8 [PhosphoSite]
60. CDKN2D: Ser76 [SIGNOR; PMID 22558186]; Thr141 [SIGNOR; PMID 22558186]
61. CELF1: Ser28 [PhosphoSite]; Ser52 [PhosphoSite]; Thr173 [PhosphoSite]; Ser178 [PhosphoSite]; Ser179 [PhosphoSite]; Ser241 [PhosphoSite]; Ser300 [PhosphoSite]; Ser302 [PhosphoSite]
62. CFL1: Ser23 [HPRD, PhosphoSite, SIGNOR; PMID 22855535]; Ser24 [HPRD, PhosphoSite, SIGNOR; PMID 22855535]
63. CFLAR: Ser193 [PhosphoSite, SIGNOR; PMID 19343040]
64. CFTR: Ser641 [PhosphoSite]; Ser660 [HPRD, PhosphoNetworks, PhosphoSite, phosphoELM]; Thr682 [PhosphoSite]; Ser686 [BEL-Large-Corpus, HPRD, KEA, PhosphoSite, SIGNOR, phosphoELM; PMID 1377674, 92316961, 15212693]; Ser737 [HPRD, PhosphoNetworks, PhosphoSite, phosphoELM]; Ser790 [HPRD, KEA, PhosphoNetworks, PhosphoSite, SIGNOR, phosphoELM; PMID 1377674, 92316961]; Ser795 [HPRD, PhosphoSite, phosphoELM]; Ser813 [HPRD, PhosphoNetworks, PhosphoSite, phosphoELM]
65. CHAT: Thr255 [KEA, PhosphoSite; PMID 15381704]; Ser346 [KEA, PhosphoSite; PMID 15381704]; Ser347 [KEA, PhosphoSite; PMID 15381704]; Thr373 [HPRD, KEA, PhosphoSite, SIGNOR; PMID 15381704]; Ser440 [HPRD, KEA, PhosphoSite; PMID 10861222, 12486117, 15381704]; Ser464 [HPRD, KEA, PhosphoSite, SIGNOR; PMID 15381704]; Ser465 [HPRD, KEA, PhosphoSite, SIGNOR; PMID 15381704]; Ser476 [KEA, PhosphoSite; PMID 15381704]; Ser558 [HPRD, KEA, PhosphoSite, SIGNOR; PMID 10861222, 12486117, 15381704]; Ser594 [HPRD, KEA, PhosphoSite, SIGNOR; PMID 15381704]
66. CLDN1: Thr191 [PhosphoSite]
67. CLDN4: Ser194 [PhosphoSite]
68. CLDN7: Ser204 [PhosphoSite]
69. CLIP1: Ser312 [SIGNOR; PMID 20519438]
70. CNP: Ser9 [PhosphoSite, phosphoELM]
71. CORO1A: Thr412 [PhosphoSite]
72. CORO1B: Ser2 [HPRD, KEA, PhosphoSite, SIGNOR; PMID 16027158]
73. CREBBP: Ser437 [HPRD, KEA, PhosphoSite, phosphoELM; PMID 17570479]
74. CREM: Ser32 [KEA; PMID 8404858]; Ser57 [KEA; PMID 8404858]; Ser71 [KEA; PMID 8404858]; Ser87 [HPRD, KEA, PhosphoSite; PMID 8404858]; Ser120 [HPRD; PMID 8404858]
75. CSNK1D: Ser53 [PhosphoSite, SIGNOR; PMID 31096047]; Thr161 [PhosphoSite]; Thr174 [PhosphoSite]; Thr176 [PhosphoSite, SIGNOR; PMID 31096047]; Ser181 [PhosphoSite, SIGNOR; PMID 31096047]; Ser191 [PhosphoSite]; Ser298 [PhosphoSite]
76. CSPG4: Thr2252 [SIGNOR; PMID 15504744]
77. CTNNB1: Ser33 [REACH, SIGNOR; PMID 23071615, 25058461, 32294900]; Ser37 [REACH, SIGNOR; PMID 23071615, 25058461]; Thr41 [REACH, SIGNOR; PMID 25058461, 32294900]
78. CTNND1: Ser879 [HPRD, PhosphoSite, REACH, SIGNOR, Sparser, phosphoELM; PMID 22798526, 26477567]
79. CTPS1: Thr455 [PhosphoSite, SIGNOR, phosphoELM; PMID 17463002]; Ser462 [PhosphoSite, SIGNOR, phosphoELM; PMID 17463002]
80. CYBA: Thr147 [HPRD, PhosphoSite, SIGNOR; PMID 19948736]
81. CYP3A4: Thr92 [PhosphoSite]; Ser100 [PhosphoSite]; Thr103 [PhosphoSite]; Ser116 [PhosphoSite]; Ser119 [PhosphoSite]; Ser131 [PhosphoSite]; Ser134 [PhosphoSite]; Thr136 [PhosphoSite]; Ser139 [PhosphoSite]; Ser259 [PhosphoSite]; Thr264 [PhosphoSite]; Thr284 [PhosphoSite]; Ser398 [PhosphoSite]; Ser420 [PhosphoSite]
82. CYSLTR1: Ser313 [PhosphoSite]; Ser315 [PhosphoSite]; Ser316 [PhosphoSite]
83. CYTH1: Ser394 [HPRD, KEA, PhosphoSite, phosphoELM; PMID 17570479]; Thr395 [HPRD, KEA, PhosphoSite, phosphoELM; PMID 17570479]
84. CYTH2: Ser391 [HPRD, KEA; PMID 10531036]; Ser392 [HPRD, KEA, PhosphoNetworks, PhosphoSite, SIGNOR, phosphoELM; PMID 10531036, 17570479]
85. DAB2: Ser24 [BEL-Large-Corpus, HPRD, KEA, PhosphoNetworks, PhosphoSite, Sparser, phosphoELM; PMID 10542228, 11812785, 17570479, 15212693, 33557943]
86. DDX5: Ser557 [HPRD, KEA, SIGNOR, phosphoELM; PMID 7525583]
87. DGKD: Ser22 [HPRD, KEA; PMID 15228384]; Ser26 [HPRD, KEA; PMID 15228384]; Ser66 [HPRD, KEA, PhosphoSite, SIGNOR, phosphoELM; PMID 15228384]; Ser70 [HPRD, KEA, PhosphoNetworks, PhosphoSite, SIGNOR, phosphoELM; PMID 15228384]
88. DGKZ: Ser232 [KEA; PMID 9716136]; Ser266 [KEA; PMID 9716136]; Ser282 [KEA; PMID 9716136]; Ser454 [HPRD, KEA; PMID 9716136]
89. DLG1: Thr657 [PhosphoSite]
90. DLX3: Thr134 [HPRD, KEA, SIGNOR; PMID 11343707]; Ser137 [HPRD, KEA; PMID 11343707]; Ser138 [HPRD, KEA, SIGNOR; PMID 11343707]; Ser182 [HPRD, KEA; PMID 11343707]
91. DNM1: Ser778 [PhosphoSite]; Ser795 [HPRD, KEA, SIGNOR; PMID 10766777]
92. DOCK8: Ser2077 [PhosphoSite]; Ser2082 [PhosphoSite]; Ser2087 [PhosphoSite]
93. DRD2: Ser228 [PhosphoSite]; Ser229 [PhosphoSite]
94. DTNB: Thr69 [PhosphoSite]; Thr179 [PhosphoSite]; Thr212 [PhosphoSite]
95. EDF1: Thr91 [HPRD, KEA, SIGNOR; PMID 10816571]
96. EEF1A1: Thr432 [HPRD, PhosphoSite, phosphoELM]
97. EGFR: Thr678 [BEL-Large-Corpus, HPRD, KEA, PhosphoSite, REACH, SIGNOR, Sparser, phosphoELM; PMID 15302935, 1860884, 2984676, 2987962, 3379075, 6090944, 7805884, 85012702, 10816576, 15212693, 18759932, 20888375, 22797061]
98. EGLN2: Ser132 [PhosphoSite, SIGNOR; PMID 18710826]; Ser226 [PhosphoSite]; Ser234 [PhosphoSite, SIGNOR; PMID 18710826]
99. EIF2S3: Thr66 [PhosphoSite]
100. EIF4E: Ser209 [HPRD, KEA, SIGNOR; PMID 8662663, 11463832, 11723111, 12897141, 17570479, 9155017, 95301551, 9878069]; Thr210 [KEA; PMID 9878069]; Ser240 [HPRD, PhosphoSite, phosphoELM]
101. EIF4G1: Ser1185 [PhosphoSite, REACH, SIGNOR, Sparser; PMID 29438499, 21576361]
102. EIF6: Ser216 [KEA; PMID 14654845]; Ser235 [BEL-Large-Corpus, HPRD, KEA, PhosphoSite, SIGNOR, phosphoELM; PMID 14654845]
103. ELAVL1: Ser158 [PhosphoSite, REACH, RLIMS-P, Reactome, Sparser; PMID 17392515, 20843363, 22201738, 25841271]; Ser221 [PhosphoSite, REACH, Reactome, Sparser; PMID 20843363, 22201738, 23978401, 25841271]; Ser318 [PhosphoSite, REACH; PMID 20843363]
104. EP300: Ser89 [BEL-Large-Corpus, HPRD, KEA, PhosphoSite, REACH, Sparser, phosphoELM; PMID 11020388, 12379484, 12590608, 15006641, 15212693, 17434128]
105. EPB41: Ser312 [PhosphoSite]; Ser331 [PhosphoSite]
106. EPHA2: Ser892 [PhosphoSite]
107. ERBB2: Thr686 [KEA, PhosphoSite, phosphoELM; PMID 9855018]
108. EWSR1: Ser266 [HPRD, KEA, PhosphoSite, SIGNOR; PMID 17570479, 934118, 9341188]; Ser272 [HPRD, PhosphoSite, phosphoELM]
109. EZR: Thr567 [HPRD, KEA, PhosphoSite, REACH, SIGNOR, Sparser, phosphoELM; PMID 10970850, 11387207, 14504278, 15531580, 15843435, 11792551, 15647376, 19060919, 21899702]
110. F11R: Thr70 [HPRD, KEA; PMID 7646439]; Thr92 [HPRD, KEA, SIGNOR; PMID 7646439]; Ser284 [HPRD, PhosphoSite, SIGNOR, phosphoELM; PMID 11027562]
111. F3: Ser285 [HPRD, PhosphoSite, RLIMS-P, SIGNOR, phosphoELM; PMID 15039423, 23195225]; Ser290 [HPRD, PhosphoSite, RLIMS-P, phosphoELM; PMID 15039423]
112. FBXW7: Ser10 [HPRD, PhosphoSite]; Ser18 [PhosphoSite, SIGNOR; PMID 28850619]
113. FERMT3: Ser484 [PhosphoSite, SIGNOR; PMID 25609252]
114. FFAR4: Thr363 [PhosphoSite]; Ser366 [PhosphoSite]; Ser373 [PhosphoSite]
115. FGA: Ser576 [HPRD, phosphoELM]; Ser577 [HPRD, phosphoELM]; Ser578 [HPRD, phosphoELM]; Ser618 [HPRD, PhosphoSite, phosphoELM]
116. FGF2: Ser73 [KEA, phosphoELM; PMID 2541433]
117. FLNC: Ser2236 [SIGNOR; PMID 32444788]; Ser2623 [PhosphoSite]; Ser2624 [PhosphoSite]
118. FLOT1: Ser315 [PhosphoSite]
119. FMNL2: Ser1072 [PhosphoSite, REACH, SIGNOR, Sparser; PMID 31751425, 32939232, 26256210]
120. FRAT1: Ser188 [PhosphoSite]
121. FSCN1: Ser39 [HPRD, PhosphoSite, REACH, Sparser, phosphoELM; PMID 24309511, 30683702]
122. FXYD1: Ser88 [HPRD, PhosphoSite, phosphoELM]
123. GABRB1: Ser434 [KEA, phosphoELM; PMID 17570479]
124. GABRG2: Ser226 [KEA; PMID 1321150, 92332567]; Ser366 [HPRD, KEA; PMID 1321150, 92332567]; Ser406 [HPRD, phosphoELM]
125. GABRR1: Ser431 [HPRD, PhosphoSite; PMID 12175859]; Ser434 [KEA; PMID 10779366, 12175859]; Ser440 [HPRD, SIGNOR; PMID 10779366, 12175859]; Ser443 [HPRD, SIGNOR; PMID 12175859]; Ser444 [HPRD, SIGNOR; PMID 12175859]; Ser447 [HPRD, SIGNOR; PMID 10779366, 12175859]
126. GFAP: Ser13 [HPRD, KEA, PhosphoSite, SIGNOR, phosphoELM; PMID 2114109, 2155236, 7822264, 9099667, 12177195, 12686604]; Ser17 [HPRD, KEA, PhosphoSite, phosphoELM; PMID 2114109, 2155236, 7822264, 12177195]; Ser38 [HPRD, KEA, PhosphoSite, SIGNOR, phosphoELM; PMID 2114109, 2155236, 7822264, 12177195, 12686604, 9099667]
127. GFPT1: Ser205 [HPRD, KEA, PhosphoSite, SIGNOR, phosphoELM; PMID 10806197, 9836513]; Ser235 [HPRD, KEA; PMID 10806197]
128. GJA1: Ser262 [SIGNOR; PMID 14702389]; Ser368 [HPRD, KEA, PhosphoSite, SIGNOR, phosphoELM; PMID 10871288, 15534005]; Ser372 [PhosphoSite]
129. GJB1: Ser229 [HPRD, KEA, PhosphoSite, SIGNOR, phosphoELM; PMID 8390988]; Ser233 [HPRD, KEA, PhosphoSite, SIGNOR, phosphoELM; PMID 8390988]
130. GMFB: Thr27 [SIGNOR; PMID 9030586]; Ser53 [SIGNOR; PMID 9030586]; Ser72 [HPRD, KEA, PhosphoSite, SIGNOR, phosphoELM; PMID 9030586]
131. GNA15: Ser336 [HPRD, KEA, PhosphoSite, phosphoELM; PMID 12647293, 17570479]
132. GNAZ: Ser16 [HPRD, KEA, PhosphoNetworks, PhosphoSite, SIGNOR, phosphoELM; PMID 10531372, 7559455, 8429024, 9166747]; Ser27 [HPRD, KEA, PhosphoNetworks, PhosphoSite, SIGNOR, phosphoELM; PMID 10531372, 7559455, 8429024, 9166747]
133. GNG12: Ser2 [KEA; PMID 7493986, 9492299]
134. GNMT: Ser10 [PhosphoSite]
135. GPM6A: Thr10 [HPRD, KEA, SIGNOR, phosphoELM; PMID 12359212]
136. GPR15: Ser357 [PhosphoSite]
137. GPSM2: Ser408 [HPRD, PhosphoSite]
138. GRIA1: Ser832 [SIGNOR; PMID 8663994]; Ser834 [PhosphoSite]; Ser836 [PhosphoSite]; Ser844 [PhosphoSite, phosphoELM]; Ser846 [PhosphoSite, phosphoELM]; Ser849 [HPRD, KEA, PhosphoSite, phosphoELM; PMID 8663994, 12609872, 9407043, 14973229, 18305116]; Ser859 [HPRD, PhosphoSite, phosphoELM]
139. GRIA2: Ser683 [HPRD, KEA, SIGNOR; PMID 8848293]; Ser717 [HPRD, KEA, SIGNOR; PMID 8848293]; Ser880 [HPRD, KEA, PhosphoSite, REACH, SIGNOR, Sparser, phosphoELM; PMID 10501226, 11007883, 12058067, 12805550, 11931741, 12631461, 16055064, 20696523, 22466122, 26807999, 27669991, 27847432, 30584244, 33450848]
140. GRIA4: Thr850 [HPRD, KEA, SIGNOR, phosphoELM; PMID 10366608]; Ser862 [HPRD, KEA, PhosphoSite, SIGNOR, phosphoELM; PMID 10366608, 12536214]
141. GRIK2: Ser868 [PhosphoSite]
142. GRIN1: Ser889 [KEA; PMID 8316301, 93302854]; Ser890 [KEA; PMID 10049997, 8316301, 9030583, 93302854]; Ser896 [KEA, SIGNOR; PMID 10049997, 8316301, 9030583, 93302854, 15936117]; Ser897 [KEA; PMID 14973229, 8316301, 9030583, 93302854]; Ser910 [HPRD, phosphoELM]; Ser911 [HPRD, PhosphoSite, phosphoELM]
143. GRIN2A: Ser1416 [HPRD, KEA, SIGNOR; PMID 11104776]
144. GRIN2B: Ser1303 [HPRD, KEA, PhosphoSite, SIGNOR, phosphoELM; PMID 11306676, 12147342, 8940188]; Ser1323 [HPRD, KEA, PhosphoNetworks, PhosphoSite, SIGNOR, phosphoELM; PMID 11306676]
145. GRK2: Ser29 [HPRD, KEA, PhosphoNetworks, PhosphoSite, Reactome, SIGNOR, phosphoELM; PMID 11042191]
146. GRK7: Ser36 [PhosphoSite, phosphoELM]
147. GRM1: Thr695 [HPRD, KEA, SIGNOR, phosphoELM; PMID 10823959, 17570479]
148. GRM5: Ser840 [HPRD, KEA, SIGNOR; PMID 15894802]; Thr841 [HPRD, KEA, SIGNOR; PMID 9242710, 15894802]
149. GSK3A: Ser21 [HPRD, KEA, PhosphoSite, SIGNOR, phosphoELM; PMID 11035810, 11749387, 11884598, 12054501, 18691976, 19413330, 8524413]
150. GSK3B: Ser9 [HPRD, PhosphoSite, SIGNOR, Sparser, phosphoELM; PMID 19836308, 28523947]
151. GSTA4: Thr193 [PhosphoSite]
152. GSTP1: Ser43 [SIGNOR; PMID 15604283]; Ser185 [PhosphoSite, SIGNOR; PMID 15604283]
153. GUCY2C: Ser1052 [KEA; PMID 8797807]
154. H2BC3: Ser33 [PhosphoSite]
155. H3C3: Thr7 [PhosphoSite]
156. HABP4: Thr354 [HPRD, KEA, PhosphoSite, SIGNOR; PMID 14699138]; Thr375 [HPRD, KEA, PhosphoSite, SIGNOR; PMID 14699138]
157. HAND1: Ser98 [HPRD, KEA, PhosphoSite, SIGNOR, phosphoELM; PMID 14636580, 17570479]; Thr107 [HPRD, KEA, SIGNOR, phosphoELM; PMID 14636580]; Ser109 [HPRD, KEA, SIGNOR, phosphoELM; PMID 14636580]
158. HDAC5: Ser259 [SIGNOR; PMID 15367659]; Ser498 [SIGNOR; PMID 15367659]
159. HES1: Ser37 [HPRD, KEA, PhosphoSite, SIGNOR, phosphoELM; PMID 17570479, 9389649]; Ser38 [HPRD, KEA, PhosphoSite, SIGNOR, phosphoELM; PMID 17570479, 9389649]
160. HLA-A: Ser359 [HPRD, SIGNOR; PMID 2941417]
161. HMGN1: Ser7 [HPRD, KEA, PhosphoSite, phosphoELM; PMID 11438671, 12773393, 17924679, 20166139]; Ser21 [HPRD, KEA, PhosphoSite, SIGNOR, phosphoELM; PMID 10739259, 11438671, 20068231]; Ser25 [HPRD, KEA, PhosphoSite, SIGNOR, phosphoELM; PMID 11438671, 20068231, 10739259]
162. HMGN2: Ser25 [HPRD, KEA, PhosphoSite, SIGNOR; PMID 11438671, 10739259]; Ser29 [HPRD, KEA, PhosphoSite, SIGNOR, phosphoELM; PMID 11438671, 10739259]
163. HNRNPA1: Ser95 [SIGNOR; PMID 7727389]
164. HRH1: Ser396 [KEA, PhosphoSite, phosphoELM; PMID 15107581]; Ser398 [BEL-Large-Corpus, KEA, PhosphoSite, SIGNOR, phosphoELM; PMID 10101032, 15107581, 15212693]; Thr478 [KEA, PhosphoNetworks, PhosphoSite, SIGNOR, phosphoELM; PMID 15107581]
165. HSPB8: Ser14 [HPRD, KEA, PhosphoSite, SIGNOR, phosphoELM; PMID 11342557, 22721717]; Thr63 [HPRD, KEA, PhosphoSite, SIGNOR, phosphoELM; PMID 11342557, 18212344, 22721717]
166. ICOSLG: Ser285 [PhosphoSite, SIGNOR; PMID 24837102]
167. IGFBP1: Ser123 [PhosphoSite]; Ser126 [PhosphoSite]; Ser144 [PhosphoSite]; Ser194 [PhosphoSite]
168. IKBKB: Ser177 [HPRD, KEA, PhosphoSite, phosphoELM; PMID 10195894]; Ser181 [HPRD, KEA, PhosphoSite, phosphoELM; PMID 10195894]
169. IL2RA: Ser268 [HPRD, PhosphoSite, SIGNOR, phosphoELM; PMID 2303462]; Thr271 [HPRD, PhosphoSite, SIGNOR, phosphoELM; PMID 2303462]
170. ILK: Thr173 [PhosphoSite, REACH, RLIMS-P, Sparser; PMID 22521536]; Thr181 [PhosphoSite, REACH, Sparser; PMID 22521536]
171. INSR: Ser1062 [HPRD, KEA, PhosphoSite, SIGNOR, phosphoELM; PMID 7926007]; Ser1064 [HPRD, KEA, PhosphoNetworks, PhosphoSite, SIGNOR, phosphoELM; PMID 7926007]; Thr1362 [HPRD, KEA, PhosphoSite, SIGNOR; PMID 8463287]; Thr1375 [BEL-Large-Corpus, HPRD, KEA, PhosphoSite, phosphoELM; PMID 17570479, 1956339, 2110001, 8454604, 92065884, 15212693]
172. IQGAP1: Ser1443 [HPRD, PhosphoSite, REACH, SIGNOR, Sparser, phosphoELM; PMID 15355962, 15695813, 21349850, 25618329, 25733387]
173. IRS1: Ser24 [KEA, REACH, SIGNOR; PMID 17570479, 16574739, 22869320]; Ser323 [KEA; PMID 15516986]
174. ITGB1: Ser785 [PhosphoSite]
175. ITGB2: Ser745 [HPRD, KEA, PhosphoSite, phosphoELM; PMID 11700305]; Ser756 [HPRD, PhosphoSite, phosphoELM]; Thr758 [HPRD, KEA, PhosphoSite, SIGNOR, phosphoELM; PMID 11700305, 12682249]; Thr760 [HPRD, KEA, PhosphoSite, RLIMS-P, SIGNOR, phosphoELM; PMID 11700305, 17570479]
176. ITGB4: Ser1356 [KEA, PhosphoSite, phosphoELM; PMID 15121854]; Ser1360 [KEA, PhosphoSite, SIGNOR, phosphoELM; PMID 15121854]; Ser1364 [KEA, PhosphoSite, phosphoELM; PMID 15121854]; Ser1424 [PhosphoSite]; Ser1494 [PhosphoSite, SIGNOR; PMID 15121854]
177. ITPKA: Thr311 [HPRD, KEA, PhosphoSite, phosphoELM; PMID 9155020, 9374536]
178. JAK2: Thr174 [PhosphoSite, SIGNOR; PMID 27368100]; Ser518 [PhosphoSite, SIGNOR; PMID 27368100]
179. JPH2: Ser165 [PhosphoSite]
180. KCNA5: Thr15 [PhosphoSite]
181. KCNAB2: Ser266 [PhosphoSite]; Ser314 [PhosphoSite]
182. KCNC4: Ser8 [KEA, PhosphoSite, phosphoELM; PMID 9649584]; Ser9 [KEA, PhosphoSite, phosphoELM; PMID 9649584]; Ser15 [KEA, PhosphoSite, phosphoELM; PMID 9649584]; Ser21 [KEA, PhosphoSite, phosphoELM; PMID 9649584]
183. KCNE1: Ser102 [HPRD, KEA, PhosphoSite, SIGNOR; PMID 1553557]
184. KCNE3: Ser82 [PhosphoSite]
185. KCNH2: Ser890 [PhosphoSite, RLIMS-P, Sparser; PMID 22653970]
186. KCNJ1: Ser4 [HPRD, PhosphoSite]; Thr193 [PhosphoSite, SIGNOR; PMID 22139477]; Ser201 [HPRD, PhosphoSite]
187. KCNJ11: Thr180 [KEA; PMID 10908656]
188. KCNJ13: Ser201 [PhosphoSite, SIGNOR; PMID 18976636]
189. KCNJ4: Thr53 [PhosphoSite, SIGNOR, phosphoELM; PMID 10206975]
190. KCNK9: Thr341 [PhosphoSite]
191. KCNMA1: Ser1200 [PhosphoSite, SIGNOR; PMID 19592459]
192. KCNQ2: Ser520 [KEA; PMID 12754513]; Ser523 [KEA; PMID 12754513]; Ser527 [KEA; PMID 12754513]; Ser530 [KEA; PMID 12754513]; Ser533 [KEA; PMID 12754513]; Ser540 [KEA; PMID 12754513]; Ser551 [HPRD, KEA, SIGNOR; PMID 12754513]; Ser558 [HPRD, KEA, SIGNOR; PMID 12754513]
193. KDM1A: Ser111 [REACH, SIGNOR, Sparser; PMID 27572339, 29395062, 30866496]
194. KIR3DL1: Ser415 [PhosphoSite, SIGNOR; PMID 17911614]
195. KIT: Ser741 [HPRD, KEA, PhosphoNetworks, PhosphoSite, Reactome, SIGNOR, phosphoELM; PMID 7539802]; Ser746 [HPRD, KEA, PhosphoSite, Reactome, SIGNOR, phosphoELM; PMID 7539802]; Ser821 [HPRD, KEA, PhosphoSite, SIGNOR, phosphoELM; PMID 7539802]; Ser959 [HPRD, KEA, PhosphoSite, SIGNOR, phosphoELM; PMID 7539802]
196. KLF5: Ser153 [HPRD, PhosphoSite, phosphoELM]
197. KLHL3: Ser433 [PhosphoSite, Sparser; PMID 27942049]
198. KRAS: Ser181 [PhosphoSite]
199. KRT18: Ser53 [HPRD, KEA, PhosphoSite, SIGNOR, phosphoELM; PMID 1374067, 17924679, 18669648, 19007248, 20068231, 7523419, 15368451]
200. KRT20: Ser13 [PhosphoSite]
201. L1CAM: Thr1172 [PhosphoSite, SIGNOR; PMID 20335502]
202. LCK: Ser42 [HPRD, KEA, PhosphoSite, SIGNOR, phosphoELM; PMID 8506364, 8226850]
203. LCP1: Ser5 [PhosphoSite]
204. LMNA: Ser5 [phosphoELM]; Thr19 [HPRD, KEA, PhosphoSite, phosphoELM; PMID 16565220, 16964243, 17924679, 18212344, 18669648, 18767875, 19413330, 19415658, 19651622, 19664995, 19691289, 20068231, 7925482, 17081983, 95010153]; Thr199 [phosphoELM]; Ser403 [HPRD, KEA, PhosphoSite, SIGNOR, phosphoELM; PMID 17924679, 18691976, 19562805, 19651622, 20068231, 20166139, 7925482, 16083285, 95010153]; Ser404 [HPRD, KEA, PhosphoSite, SIGNOR, phosphoELM; PMID 17924679, 18691976, 18707149, 19651622, 19664995, 20068231, 20166139, 7925482, 95010153]; Thr416 [HPRD, PhosphoSite, phosphoELM]; Thr480 [phosphoELM]; Ser525 [HPRD, KEA, PhosphoSite, SIGNOR, phosphoELM; PMID 7925482, 8477740, 93238752]; Ser625 [HPRD, PhosphoSite, phosphoELM]; Ser652 [KEA; PMID 8477740]